Organism: Lactobacillus acidophilus (strain ATCC 700396 / NCK56 / N2 / NCFM)

Sub-pathway: D-glyceraldehyde 3-phosphate and glycerone phosphate from D-glucose
Step 2 of 4: Glucose-6-phosphate isomerase, gene pgi (LBA0752), UniProt Q5FL04, EC 5.3.1.9
  alpha-D-glucose 6-phosphate = beta-D-fructose 6-phosphate [RHEA:11816]
  Location: Cytoplasm
  Evidence for the pathway: by sequence model
Step 3 of 4: ATP-dependent 6-phosphofructokinase, gene pfkA (LBA0956), UniProt Q5FKG6, EC 2.7.1.11
  beta-D-fructose 6-phosphate + ATP = beta-D-fructose 1,6-bisphosphate + ADP + H(+) [RHEA:16109]
  Cofactors: Mg(2+)
  Regulation: Allosterically activated by ADP and other diphosphonucleosides, and allosterically inhibited by phosphoenolpyruvate.
  Location: Cytoplasm
  Evidence for the pathway: by sequence model

Sub-pathway: D-glyceraldehyde 3-phosphate from glycerone phosphate
Step 1 of 1: Triosephosphate isomerase, gene tpiA (LBA0700), UniProt Q5FL49, EC 5.3.1.1
  D-glyceraldehyde 3-phosphate = dihydroxyacetone phosphate [RHEA:18585]
  Location: Cytoplasm
  Evidence for the pathway: by sequence model

Sub-pathway: pyruvate from D-glyceraldehyde 3-phosphate
Step 2 of 5: Phosphoglycerate kinase, gene pgk (LBA0699), UniProt Q5FL50, EC 2.7.2.3
  (2R)-3-phosphoglycerate + ATP = (2R)-3-phospho-glyceroyl phosphate + ADP [RHEA:14801]
  Location: Cytoplasm
  Evidence for the pathway: by sequence model
Step 3 of 5: 2,3-bisphosphoglycerate-dependent phosphoglycerate mutase, gene gpmA (LBA0185), UniProt Q5FMJ3, EC 5.4.2.11
  (2R)-2-phosphoglycerate = (2R)-3-phosphoglycerate [RHEA:15901]
  Evidence for the pathway: by sequence model
Step 4 of 5: Enolase, gene eno (LBA0889), UniProt Q5FKM6, EC 4.2.1.11
  (2R)-2-phosphoglycerate = phosphoenolpyruvate + H2O [RHEA:10164]
  Cofactors: Mg(2+)
  Location: Cytoplasm. Secreted. Cell surface
  Function: Catalyzes the reversible conversion of 2-phosphoglycerate (2-PG) into phosphoenolpyruvate (PEP). It is essential for the degradation of carbohydrates via glycolysis.
  Evidence for the pathway: by sequence model

Pathway: glycolysis (carbohydrate degradation) in Lactobacillus acidophilus (strain ATCC 700396 / NCK56 / N2 / NCFM).
